Sultopride
KEGG drug group DG00900

Class:
Neuropsychiatric agent
DG01478  Dopamine antagonist
DG01474  Dopamine D2-receptor antagonist
DG03200  Antipsychotic agent
DG01941  Benzamide antipsychotic

Members:
D08549  Sultopride (INN)
D02208  Sultopride hydrochloride (JAN)  <JP>

Comment:
ATC code: N05AL02
